Left side:
- (3R)-hydroxy-5-methylhexanoyl-[ACP]: GENERIC:14095; reactive part O-(S-3R-hydroxy-5-methylhexanoylpantetheine-4'-phosphoryl)-L-serine residue (CHEBI:78986)
Right side:
- (2E)-5-methylhexenoyl-[ACP]: GENERIC:14097; reactive part O-[S-(2E)-5-methylhexenoylpantetheine-4'-phosphoryl]serine residue (CHEBI:138610)
- H2O [water]: CHEBI:15377; formula H2O, charge 0; SMILES O
Reaction SMILES (left to right): *N[C@@H](COP(=O)([O-])OCC(C)(C)[C@@H](O)C(=O)NCCC(=O)NCCSC(=O)C[C@H](O)CC(C)C)C(*)=O>>*N[C@@H](COP(=O)([O-])OCC(C)(C)[C@@H](O)C(=O)NCCC(=O)NCCSC(=O)/C=C/CC(C)C)C(*)=O.[H]O[H]
Status: approved, chemically balanced.

Enzymes curated in Swiss-Prot (2 proteins, 1 organisms):
- Escherichia coli (strain K12): fabA, 3-hydroxydecanoyl-[acyl-carrier-protein] dehydratase (P0A6Q3; physiological direction left-to-right; experimental; PMID:10629181); fabZ, 3-hydroxyacyl-[acyl-carrier-protein] dehydratase FabZ (P0A6Q6; physiological direction left-to-right; experimental; PMID:10629181)

Literature: PMID:30327559, PMID:40963015, PMID:10629181

These participants make up RHEA:55128: (3R)-hydroxy-5-methylhexanoyl-[ACP] = (2E)-5-methylhexenoyl-[ACP] + H2O
